OGDHL: innate immunity interactions
Curated in InnateDB. Organism: Homo sapiens.

- OGDHL physically associates with STAT3 (physical association). pull down, epithelial cell, embryonic kidney cell line, PMID 21988832